MNXR156350: Exchange of 3-Hydroxyhexadecenoyl Carnitine

Reaction: 3-Hydroxyhexadecenoylcarnitine (MNXM744427) [side 1] = 3-Hydroxyhexadecenoylcarnitine (MNXM744427) [side 2]
Mass and charge balanced. Transport between compartments.
Compounds:
- 3-Hydroxyhexadecenoylcarnitine (MNXM744427; biggM:3hdececrn), C23H43NO5, charge 0, SMILES CCCCCCC=CCCCCCC(O)CC(=O)O[C@@H](CCC(=O)[O-])[N+](C)(C)C

The same reaction in each source database:
- BiGG EX_3hdececrn_e (Exchange of 3-Hydroxyhexadecenoyl Carnitine): 3-Hydroxyhexadecenoylcarnitine [model boundary] = 3-Hydroxyhexadecenoylcarnitine [extracellular]
- BiGG HEDCECRNe (Transport of 3-Hydroxyhexadecenoyl Carnitine into Extra Cellular Space): 3-Hydroxyhexadecenoylcarnitine [extracellular] = 3-Hydroxyhexadecenoylcarnitine [cytosol]
